Predicted auxin synthesis pathways of Bacillus cereus, Bacillus subtilis and Bacillus safensis
Differential Analysis of IAA Anabolism Pathway Based on Bacillus cereus, Bacillus subtilis and Bacillus safensis Genome. Dongyue Hou, et al. Environ Microbiol Rep. 2026 Apr;18(2). PMC13140672, F4

Predicted auxin synthesis pathways of Bacillus cereus, Bacillus subtilis and Bacillus safensis. Bacillus cereus harbours three indole‐3‐acetic acid (IAA) biosynthetic pathways, namely TAM, IAM and IPyA; Bacillus subtilis possesses two pathways, IAM and IPyA; while Bacillus safensis has only one pathway, IPyA
